Organism: Pelotomaculum thermopropionicum (strain DSM 13744 / JCM 10971 / SI)

Sub-pathway: (S)-dihydroorotate from bicarbonate
Step 1 of 3: Carbamoyl phosphate synthase large chain, gene carB (PTH_0505), UniProt A5D508, EC 6.3.4.16, 6.3.5.5
  hydrogencarbonate + L-glutamine + 2 ATP + H2O = carbamoyl phosphate + L-glutamate + 2 ADP + phosphate + 2 H(+) [RHEA:18633]
  hydrogencarbonate + NH4(+) + 2 ATP = carbamoyl phosphate + 2 ADP + phosphate + 2 H(+) [RHEA:18029]
  Cofactors: Mg(2+), Mn(2+)
  Function: Large subunit of the glutamine-dependent carbamoyl phosphate synthetase (CPSase). CPSase catalyzes the formation of carbamoyl phosphate from the ammonia moiety of glutamine, carbonate, and phosphate donated by ATP, constituting the first step of 2 biosynthetic pathways, one leading to arginine and/or urea and the other to pyrimidine nucleotides. The large subunit (synthetase) binds the substrates ammonia (free or transferred from glutamine from the small subunit), hydrogencarbonate and ATP and carries out an ATP-coupled ligase reaction, activating hydrogencarbonate by forming carboxy phosphate which reacts with ammonia to form carbamoyl phosphate.
  Evidence for the pathway: by sequence model
Step 2 of 3: Aspartate carbamoyltransferase catalytic subunit, gene pyrB (PTH_1812), UniProt A5D1A5, EC 2.1.3.2
  carbamoyl phosphate + L-aspartate = N-carbamoyl-L-aspartate + phosphate + H(+) [RHEA:20013]
  Function: Catalyzes the condensation of carbamoyl phosphate and aspartate to form carbamoyl aspartate and inorganic phosphate, the committed step in the de novo pyrimidine nucleotide biosynthesis pathway.
  Evidence for the pathway: by sequence model
Step 3 of 3: Dihydroorotase, gene pyrC (PTH_1811), UniProt A5D1A4, EC 3.5.2.3
  (S)-dihydroorotate + H2O = N-carbamoyl-L-aspartate + H(+) [RHEA:24296]
  Cofactors: Zn(2+)
  Function: Catalyzes the reversible cyclization of carbamoyl aspartate to dihydroorotate.
  Evidence for the pathway: by sequence model

Sub-pathway: UMP from orotate
Step 1 of 2: Orotate phosphoribosyltransferase, gene pyrE (PTH_1804), UniProt A5D197, EC 2.4.2.10
  orotidine 5'-phosphate + diphosphate = orotate + 5-phospho-alpha-D-ribose 1-diphosphate [RHEA:10380]
  Cofactors: Mg(2+)
  Function: Catalyzes the transfer of a ribosyl phosphate group from 5-phosphoribose 1-diphosphate to orotate, leading to the formation of orotidine monophosphate (OMP).
  Evidence for the pathway: by sequence model

Pathway: UMP biosynthesis via de novo pathway (pyrimidine metabolism) in Pelotomaculum thermopropionicum (strain DSM 13744 / JCM 10971 / SI).
